Reaction: 2 sucrose (MNXM1104180) = beta-D-glucose (MNXM1364060) + an inulin (MNXM737723)
Not balanced or not checked.

The same reaction in each source database:
- ModelSEED: 2 Sucrose = beta-D-Glucose + Inulin

Names: sucrose:sucrose 1-fructosyltransferase; SST; SUCROSE-1F-FRUCTOSYLTRANSFERASE-RXN.c; sucrose 1F-fructosyltransferase; sucrose-sucrose 1-fructosyltransferase; sucrose:sucrose 1'-beta-D-fructosyltransferase; sucrose:sucrose 1F-beta-D-fructosyltransferase; sucrose:sucrose fructosyltransferase; SUCROSE-1F-FRUCTOSYLTRANSFERASE-RXN.e
EC numbers: 2.4.1.99 (sucrose:sucrose fructosyltransferase)
Source identifiers: ModelSEED rxn27253, ModelSEED rxn38717
MetaNetX MNXR178001
